HSPH1 (heat shock 105kDa/110kDa protein 1)
Signalling relations curated in SPIKE. Organism: Homo sapiens.

Interacts with: TUBA4A (IP) [PMID 16189514]; MAP3K1 (Y2H) [PMID 14743216, 17145710]; CHD3 (IP) [PMID 16169070]; HSP90AB1 (Y2H) [PMID 16263121, 17145710]; ADD1 (IP) [PMID 16189514]; HSPA8 (IP) [PMID 16189514]; RELA (Y2H) [PMID 14743216, 17145710]; CFL1 (IP) [PMID 16713569]; YWHAZ [PMID 15161933]; UBA1 (IP) [PMID 16713569]